Simplified schematic representation of four different types of airway inflammation in asthmatic patients
Personalized medicine with biologics for severe type 2 asthma: current status and future prospects. Marie Godar, et al. MAbs. 2018 Jan;10(1):34-45. PMC5800381, F1

Simplified schematic representation of four different types of airway inflammation in asthmatic patients. (A) Type 2 consists of allergic and nonallergic eosinophilic asthma. (a) In allergic eosinophilic asthma, T-helper type 2 (TH2) cell lymphocytes and mast cells drive eosinophilic airway inflammation in an allergen-specific, immunoglobulin E (IgE)-dependent manner. (b) In nonallergic eosinophilic asthma, innate lymphocytes such as natural killer T cells (NKT cells) and innate lymphoid cells type 2 (ILC2) cells might contribute to airway eosinophilia via the production of interleukin (IL)-5, in response to pollutants or infectious agents. (B) Non-type 2 consists of neutrophilic and paucigranulocytic asthma. (c) The mechanisms underlying neutrophilic asthma need to be elucidated, but the IL-17 pathway and CXCL8 have been associated with the airway neutrophilia. More precisely, IL-17A and IL-17F play important roles in host responses to extracellular pathogens via the upregulation of antimicrobial proteins and induction of cytokines and chemokines involved in neutrophil expansion (e.g., GM-CSF) and recruitment (e.g., CXCR ligands). (d) Paucigranulocytic asthma has been poorly studied. It is thought to be not inflammatory and is characterized by the absence of increased numbers of inflammatory cells, suggesting the involvement of non-inflammatory mechanisms mediated by airway remodeling responses that lead to extensive airway narrowing. The biologics being evaluated in clinical trials or already approved as add-on treatment, on top of high-doses inhaled corticosteroid (ICS) and a short- or long-acting β2-adrenergic agonist (LABA), for (C) allergic and (D) nonallergic eosinophilic asthma are depicted in light grey. CRTH2: prostaglandin D2 receptor 2; CXCL8: C-X-C motif chemokine ligand 8; CXCR: C-X-C chemokine receptor; EGF: epidermal growth factor; EGFR: epidermal growth factor receptor; FcεRI: Fc epsilon receptor I; GM-CSF: granulocyte-macrophage colony-stimulating factor; ICS: inhaled corticosteroid; IgE: immunoglobulin epsilon; ILC2: innate lymphoid cell type 2; IL: interleukin; IL-4Rα: interleukin-4 receptor alpha; IL-5Rα: interleukin-5 receptor alpha; IL-9R: interleukin-9 receptor; IL-25R: interleukin-25 receptor; IL-33R: interleukin-33 receptor; LABA: long-acting β2-adrenergic; MHC: major histocompatibility complex; NKT: natural killer T; PGD2: prostaglandin D2; TCR: T-cell receptor; TH2: T-helper type 2 cell; TH17: T-helper type 17 cell; TSLP: thymic stromal lymphoietin; TSLPR: thymic stromal lymphoietin receptor.
